NQO1, NAD(P)H dehydrogenase, quinone 1 (Homo sapiens)

Lipid-related gene in the LIPID MAPS Proteome Database (LMP002131). Gene ID 1728. UniProt P15559, B4DLR8.

Synonyms: DHQU; DIA4; DTD; NMOR1; NMORI; QR1
Map Location: 16q22.1
EC Number: 1.6.5.2
Summary: This gene is a member of the NAD(P)H dehydrogenase (quinone) family and encodes a cytoplasmic 2-electron reductase. This FAD-binding protein forms homodimers and reduces quinones to hydroquinones. This protein's enzymatic activity prevents the one electron reduction of quinones that results in the production of radical species. Mutations in this gene have been associated with tardive dyskinesia (TD), an increased risk of hematotoxicity after exposure to benzene, and susceptibility to various forms of cancer. Altered expression of this protein has been seen in many tumors and is also associated with Alzheimer's disease (AD). Alternate transcriptional splice variants, encoding different isoforms, have been characterized. [provided by RefSeq, Jul 2008]
Catalytic Activity: NAD(P)H + a quinone = NAD(P)(+) + a hydroquinone.
Cofactor: Name=FAD; Xref=ChEBI
Enzyme Regulation: Inhibited by dicoumarol.
Function: The enzyme apparently serves as a quinone reductase in connection with conjugation reactions of hydroquinons involved in detoxification pathways as well as in biosynthetic processes such as the vitamin K-dependent gamma-carboxylation of glutamate residues in prothrombin synthesis.
Induction: By dioxin.
Similarity: Belongs to the NAD(P)H dehydrogenase (quinone) family.
Subcellular Location: Cytoplasm.
Subunit: Homodimer. {ECO
KEGG pathways: Ubiquinone and other terpenoid-quinone biosynthesis
GO function: cytochrome-b5 reductase activity, acting on NAD(P)H (TAS); poly(A) RNA binding (IDA); superoxide dismutase activity (IEA); NAD(P)H dehydrogenase (quinone) activity (TAS)
GO process: aging (IEA); cellular nitrogen compound metabolic process (TAS); negative regulation of catalytic activity (IEA); nitric oxide biosynthetic process (TAS); positive regulation of neuron apoptotic process (IEA); regulation of cellular amino acid metabolic process (TAS); response to estradiol (IEA); response to ethanol (IEA); response to nutrient (IEA); response to toxic substance (TAS); small molecule metabolic process (TAS); synaptic transmission, cholinergic (TAS); xenobiotic metabolic process (TAS)
GO component: cytoplasm (IDA); cytosol (TAS); extracellular vesicular exosome (IDA); neuronal cell body (IEA)
Domains: Flavodoxin-like fold; Flavoprotein-like